EGR4: innate immunity interactions
Curated in InnateDB. Organism: Homo sapiens.

Complex of 3 interactors (physical association; EGR1 dna). pull down, T cell, T-lymphocyte cell line, PMID 12560487
EGR4 interacts with NFATC2 (physical association). pull down, PMID 12560487
EGR4 interacts with TNF (transcriptional regulation; TNF dna). electrophoretic mobility shift assay, PMID 12560487
IL2 physically interacts with EGR4 (physical interaction; IL2 dna). electrophoretic mobility shift assay, PMID 12560487
NFATC1 interacts with EGR4 (physical association). pull down, PMID 12560487